Directed Acyclic Graph (DAG) illustrating the relationships between the Nova food classification (measured in grams per day) and colorectal cancer incidence, with potential confounders and mediators
Assessing the role of ultra-processed foods in colorectal cancer incidence: insights from the EPIC cohort. Jeroen Berden, et al. BMC Public Health. 2026;26(NA). PMC13235047, F1

Directed Acyclic Graph (DAG) illustrating the relationships between the Nova food classification (measured in grams per day) and colorectal cancer incidence, with potential confounders and mediators. Green nodes represent the covariates included in Model 1 (marital status, educational level, smoking status, physical activity, and height), constituting the minimally sufficient adjustment set for estimating the total association between ultra-processed food intake and colorectal cancer. Orange nodes represent additional variables included in Model 2 (BMI and macronutrients: protein, carbohydrates, fat, and alcohol intake). Blue nodes represent further dietary variables included in Model 3 (fibre, vitamin D, vitamin C, and calcium intake). The latter variables may lie on the causal pathway and were included to estimate composition-adjusted associations. Arrows depict the hypothesised causal relationships between exposure, mediators, and outcome

Candidate Homo sapiens genes, from OCR of the figure and alias matching: NOVA1, NOVA2, SET
